Pathway: glycolysis
Organism: Methanosphaera stadtmanae (strain ATCC 43021 / DSM 3091 / JCM 11832 / MCB-3)

Class: Carbohydrate degradation

Sub-pathway: pyruvate from D-glyceraldehyde 3-phosphate
Step 1 of 5: Glyceraldehyde-3-phosphate dehydrogenase, gene gap (Msp_1346), UniProt Q2NEN0, EC 1.2.1.59
  D-glyceraldehyde 3-phosphate + phosphate + NADP(+) = (2R)-3-phospho-glyceroyl phosphate + NADPH + H(+) [RHEA:10296]
  D-glyceraldehyde 3-phosphate + phosphate + NAD(+) = (2R)-3-phospho-glyceroyl phosphate + NADH + H(+) [RHEA:10300]
  Location: Cytoplasm
  Evidence for the pathway: by sequence model
Step 3 of 5: 2,3-bisphosphoglycerate-independent phosphoglycerate mutase, gene apgM (Msp_1299), UniProt Q2NES7, EC 5.4.2.12
  (2R)-2-phosphoglycerate = (2R)-3-phosphoglycerate [RHEA:15901]
  Function: Catalyzes the interconversion of 2-phosphoglycerate and 3-phosphoglycerate.
  Evidence for the pathway: by sequence model
Step 4 of 5: Enolase, gene eno (Msp_0862), UniProt Q2NG02, EC 4.2.1.11
  (2R)-2-phosphoglycerate = phosphoenolpyruvate + H2O [RHEA:10164]
  Cofactors: Mg(2+)
  Location: Cytoplasm. Secreted. Cell surface
  Function: Catalyzes the reversible conversion of 2-phosphoglycerate (2-PG) into phosphoenolpyruvate (PEP). It is essential for the degradation of carbohydrates via glycolysis.
  Evidence for the pathway: by sequence model
